Glycogen metabolism
KEGG network variation map nt06017, Homo sapiens
Category: Pathway view; Carbohydrate metabolism

## Members
Glycogen biosynthesis (N00713): Glc-1P -- UGP2 >> (GYG1/2+GYS1/2) >> GBE1 -> Glycogen
Glycogen degradation (N00718): Glycogen -- (PYG+AGL) >> PGM1/2 -> Glc-6P -- G6PC1/2/3 -> Glc
Transport of glucose 6-phosphate (N00816): Glc-6P -- SLC37A4 -> Glc-6P(ER)
Transport of glucose (N00818): Glc -- SLC2A2 -> Glc(blood)
Glycogen degradation (amylase) (N00720): Glycogen -- AMY >> (MGAM,GAA,GANC) -> Glc
Glycolysis (N00731): Glc-6P -- GPI >> PFK >> ALDO >> GAPDH >> PGK1/2 >> (PGAM,BPGM) >> ENO1/2/3/4 >> (PKLR,PKM) >> (LDH,LDHAL6) -> Lactate

## Diseases
Glycogen storage disease (GSD) (H00069)

## Cross-references
PATH: hsa00500 hsa00010
MD: hsa_M00854 hsa_M00855 hsa_M00001
